RHEA:76459: (E)-sinapyl alcohol + A = (E)-sinapaldehyde + AH2

Left side:
- (E)-sinapyl alcohol [trans-sinapyl alcohol]: CHEBI:64557; formula C11H14O4, charge 0; SMILES COc1cc(/C=C/CO)cc(OC)c1O
- A [hydrogen acceptor]: CHEBI:13193; formula R, charge 0; SMILES *
Right side:
- (E)-sinapaldehyde: CHEBI:27949; formula C11H12O4, charge 0; SMILES COc1cc(/C=C/C=O)cc(OC)c1O
- AH2 [hydrogen donor]: CHEBI:17499; formula H2R, charge 0; SMILES [H]*[H]
Reaction SMILES (left to right): COC1=CC(/C=C/CO)=CC(OC)=C1O.*>>[H]C(=O)/C=C/C1=CC(OC)=C(O)C(OC)=C1.[H]*[H]
Status: approved, chemically balanced.
Gene Ontology function: GO:0047645 alkan-1-ol dehydrogenase (acceptor) activity
Specific form of: a primary alcohol + A = an aldehyde + AH2 (RHEA:14685)

Enzymes curated in Swiss-Prot (2 proteins, 1 organisms):
- Arabidopsis thaliana (Mouse-ear cress): MEE23, Monolignol oxidoreductase AtBBE-like 15 (O64743; physiological direction left-to-right; experimental; PMID:26037923); At1g30760, Monolignol oxidoreductase AtBBE-like 13 (Q93ZA3; physiological direction left-to-right; experimental; PMID:26037923)

Literature: PMID:26037923
